MNXR158437: HMR 1745

Reaction: 5Beta-Cholestane-3Alpha,7Alpha,24-Triol (MNXM744563) [side 1] = 5Beta-Cholestane-3Alpha,7Alpha,24-Triol (MNXM744563) [side 2]
Mass and charge balanced. Transport between compartments.

The same reaction in each source database:
- BiGG HMR_1745 (HMR 1745): 5Beta-Cholestane-3Alpha,7Alpha,24-Triol [mitochondrion] = 5Beta-Cholestane-3Alpha,7Alpha,24-Triol [cytosol]
- VMH HMR_1745: 5Beta-Cholestane-3Alpha,7Alpha,24-Triol [cytosol] => 5Beta-Cholestane-3Alpha,7Alpha,24-Triol [mitochondrion]
